MNXR130234: pancreatic ribonuclease

Reaction: uridine (MNXM1103104) + 3'-CMP (MNXM2182) = Cytidine monophosphate-uridine (MNXM167505) + H2O (WATER)
Not balanced or not checked.
Compounds:
- uridine (MNXM1103104; chebi:16704), C9H12N2O6, charge 0, SMILES O=C1C=CN([C@@H]2O[C@H](CO)[C@@H](O)[C@H]2O)C(=O)N1
- 3'-CMP (MNXM2182; chebi:60875), C9H12N3O8P, charge -2, SMILES NC1=NC(=O)N([C@@H]2O[C@H](CO)[C@@H](OP(=O)([O-])[O-])[C@H]2O)C=C1
- Cytidine monophosphate-uridine (MNXM167505; sabiorkM:26168)
- H2O (WATER; mnx:WATER), H2O, charge 0, SMILES [H]O[H]
EC numbers: 4.6.1.18 (pancreatic ribonuclease)

The same reaction in each source database:
- SABIO-RK 11046: H2O + Cytidine monophosphate-uridine = Uridine + Cytidine 3'-phosphate
